Organism: Mus musculus
Source: PhosphoSitePlus regulatory sites

Modified sites with a known effect (3):
- S231 phosphorylation: SPYSCTLsPASPGSD | function: molecular association, regulation | process: cell growth, altered | protein binding: LDB1 (induced) | note: important for spinal motor neuron differentiation | PMID 18400164
- S234 phosphorylation: SCTLSPAsPGSDVDY | function: molecular association, regulation | process: cell growth, altered | protein binding: LDB1 (induced) | note: important for spinal motor neuron differentiation | PMID 18400164
- Y241 phosphorylation: SPGSDVDyWQPPPPE | process: cell motility, altered | note: Phosphorylation required for cortical neuron migration and cell body translocation.  Phenotypes partially rescued by expression of dominant negative RhoA. | PMID 16202708

Protein: Neurog2 (neurogenin 2)
Protein type: Transcription factor
UniProt: P70447
